MIR17HG (Homo sapiens): relations recorded in Comparative Toxicogenomics Database
Pathway Commons computed the links between genes from records about chemicals. Many just mean that two genes share a chemical or a treatment in the cited papers.

MIR17HG has its expression controlled by NOG [PMID 27188386].
MIR17HG is affected by 17beta-estradiol [PMID 31614463]; FREE Fe [PMID 20368581]; Iron [PMID 20368581]; N-methyl-4-phenylpyridinium [PMID 24810058]; S-(1,2-dichlorovinyl)-L-cysteine [PMID 35811015]; acrolein [PMID 32699268]; alpha phellandrene [PMID 25075043]; alpha-pinene [PMID 32699268]; benzo[a]pyrene [PMID 32234424]; benzo[a]pyrene diol epoxide I [PMID 20018196, 26238291]; bisphenol A [PMID 29275510, 31601247, 36232920]; cisplatin [PMID 27392435]; dioxygen [PMID 24236059]; dorsomorphin [PMID 27188386]; formaldehyde [PMID 20655997]; fulvestrant [PMID 31601247]; gold molecular entity [PMID 34973136]; irinotecan [PMID 18927307]; lipopolysaccharide [PMID 35811015]; melphalan [PMID 22363485]; methylmercury chloride [PMID 23179753, 27188386, 28001369]; nickel atom [PMID 25583101]; ozone [PMID 32699268]; perfluorooctanoic acid [PMID 36326898]; trichostatin A [PMID 24935251, 26272509, 27188386].
MIR17HG is affected by valproic acid [PMID 23179753, 24935251, 25979313, 26272509, 27188386, 28001369]; volatile organic compound [PMID 32699268].